Mirlet7d (MGI:MGI:2676796)
GO-CAM causal activity model. Organism: Mus musculus.

Annotated activities:
- Mirlet7d acts causally upstream of or within embryo implantation [direct assay: PMID 18556655]
- Mirlet7d acts causally upstream of or within cellular senescence [direct assay: PMID 25751060]
- Mirlet7d acts causally upstream of or within cellular response to amino acid stimulus (occurs in liver) [direct assay: PMID 20548288]
- Mirlet7d acts causally upstream of or within response to bacterium [expression pattern: PMID 24205035]
- Mirlet7d acts causally upstream of or within sensory perception of sound [expression pattern: PMID 23646144]
- Mirlet7d acts causally upstream of or within response to oxygen levels [direct assay: PMID 18723672]
- Mirlet7d acts causally upstream of or within long-term synaptic potentiation [expression pattern: PMID 25858512]
- Mirlet7d acts causally upstream of or within BMP signaling pathway [direct assay: PMID 19520079]
Other statements:
- Mirlet7d (part of RISC complex) [direct assay: PMID 23185045]